MNXR196225: Undecaprenyl-diphospho-N-acetylmuramoyl-(N-acetylglucosamine)-L-alanyl-gamma-D-glutamyl-L-lysyl-D-alanyl-D-alanine:L-glutamine amido-ligase (ADP-forming)

Reaction: beta-D-GlcNAc-(1->4)-Mur2Ac(oyl-L-Ala-gamma-D-Glu-L-Lys-D-Ala-D-Ala)-di-trans,octa-cis-undecaprenyl diphosphate + L-glutamine + ATP + H2O = beta-D-GlcNAc-(1->4)-Mur2Ac(oyl-L-Ala-D-isoglutaminyl-L-Lys-D-Ala-D-Ala)-di-trans,octa-cis-undecaprenyl diphosphate + H(+) + ADP + L-glutamate + phosphate
Mass and charge balanced.
EC numbers: 6.3.5.-; 6.3.5.13 (lipid II isoglutaminyl synthase (glutamine-hydrolyzing))

The same reaction in each source database:
- MetaCyc RXN-20088: L-glutamine + Und-PP-[beta-D-GlcNAc-(1->4)]-MurNAc-L-Ala-gamma-D-Glu-L-Lys-D-Ala-D-Ala + ATP + H2O => L-glutamate + Und-PP-[beta-D-GlcNAc-(1->4)]-MurNAc-L-Ala-gamma-D-iGln-L-Lys-D-Ala-D-Ala + ADP + phosphate + H+
- Rhea 57928: beta-D-GlcNAc-(1->4)-Mur2Ac(oyl-L-Ala-gamma-D-Glu-L-Lys-D-Ala-D-Ala)-di-trans,octa-cis-undecaprenyl diphosphate + L-glutamine + ATP + H2O = beta-D-GlcNAc-(1->4)-Mur2Ac(oyl-L-Ala-D-isoglutaminyl-L-Lys-D-Ala-D-Ala)-di-trans,octa-cis-undecaprenyl diphosphate + L-glutamate + ADP + phosphate + H(+)
- ModelSEED rxn14368 (Undecaprenyl-diphospho-N-acetylmuramoyl-(N-acetylglucosamine)-L-alanyl-gamma-D-glutamyl-L-lysyl-D-alanyl-D-alanine:L-glutamine amido-ligase (ADP-forming); R08855; Undecaprenyl-diphospho-N-acetylmuramoyl-(N-acetylglucosamine)-L-alanyl-gamma-D-glutamyl-L-lysyl-D-alanyl-D-alanine:L-glutamineamido-ligase (ADP-forming)): H2O + ATP + L-Glutamine + Undecaprenyl-diphospho-N-acetylmuramoyl-(N-acetylglucosamine)-L-alanyl-gamma-D-glutamyl-L-lysyl-D-alanyl-D-alanine = ADP + Phosphate + L-Glutamate + H+ + Undecaprenyl-diphospho-N-acetylmuramoyl-(N-acetylglucosamine)-L-alanyl-D-isoglutaminyl-L-lysyl-D-alanyl-D-alanine
